Ortholog: nezukol synthase
KEGG ortholog K22945
Symbol: TPS2
EC: 4.2.3.183

Reactions catalysed:
Copalyl diphosphate + H2O <=> Nezukol + Diphosphate (R11848)

Pathways:
Diterpenoid biosynthesis (map00904)
Biosynthesis of secondary metabolites (map01110)

Functional classification:
Enzymes > 4. Lyases > 4.2  Carbon-oxygen lyases > 4.2.3  Acting on phosphates > 4.2.3.183  nezukol synthase

References:
Pelot KA et al. Biosynthesis of the oxygenated diterpene nezukol in the medicinal plant Isodon rubescens is catalyzed by a pair of diterpene synthases. PLoS One 12:e0176507 (2017) doi:10.1371/journal.pone.0176507
